AGE-RAGE signaling pathway in diabetic complications - Homo sapiens (human)
KEGG pathway hsa04933
Organism: Homo sapiens (human) (Eukaryotes > Animals > Mammals > Primates)
Class: Human Diseases > Endocrine and metabolic disease

Advanced glycation end products (AGEs) are a complex group of compounds produced through the non-enzymatic glycation and oxidation of proteins, lipids and nucleic acids, primarily due to aging and under certain pathologic condition such as huperglycemia. Some of the best chemically characterized AGEs include N-epsilon-carboxy-methyl-lysine (CML), N-epsilon-carboxy-ethyl-lysine (CEL), and Imidazolone. The major receptor for AGEs, known as receptor for advanced glycation end products (RAGE or AGER), belongs to the immunoglobulin superfamily and has been described as a pattern recognition receptor. AGE/RAGE signaling elicits activation of multiple intracellular signal pathways involving NADPH oxidase, protein kinase C, and MAPKs, then resulting in NF-kappaB activity. NF-kappa B promotes the expression of pro-inflammatory cytokines such as IL-1, IL-6 and TNF-alpha and a variety of atherosclerosis-related genes, including VCAM-1, tissue factor, VEGF, and RAGE. In addition, JAK-STAT-mediated and PI3K-Akt-dependent pathways are induced via RAGE, which in turn participate in cell proliferation and apoptosis respectively. Hypoxia-mediated induction of Egr-1 was also shown to require the AGE-RAGE interaction. The results of these signal transductions have been reported to be the possible mechanism that initates diabetic complications.

## Interactions and regulation
  Key: -> activation, -| inhibition, => induced expression, =| repressed expression, --- binding, -+- dissociation, ..> indirect effect, -/- lost interaction, ... state change.
  AGT -> AGTR1
  AGTR1 -> TGFB2/TGFB3; TGFB1 (indirect effect)
  TGFB1 -> TGFBR2
  TGFB2/TGFB3 -> TGFBR2
  TGFBR1 phosphorylates SMAD2/SMAD3
  SMAD2/SMAD3 -> SMAD4
  Calcium cation -> PRKCA group (PRKCA, PRKCB, PRKCD, PRKCE, PRKCZ)
  PRKCA group -> MAPK1/MAPK3; MAPK14 group (MAPK14, MAPK11, MAPK13, MAPK12); MAPK8/MAPK9/MAPK10 (phosphorylation, indirect effect)
  PRKCA group -> CYBB/NOX1/NOX4 (indirect effect)
  MAPK14 group -> JUN; NFKB1/RELA (indirect effect)
  MAPK14 group -> SMAD2/SMAD3 (phosphorylation, indirect effect)
  JUN => TGFB1; AGER; VEGFD group (VEGFD, VEGFA, VEGFB, VEGFC); CCL2; SERPINE1; SELE; VCAM1; ICAM1; MMP2; IL1A/IL1B; IL6; CXCL8; TNF; F3; EDN1; THBD
  NFKB1/RELA => AGER; VEGFD group; CCL2; SERPINE1; SELE; VCAM1; ICAM1; MMP2; IL1A/IL1B; IL6; CXCL8; TNF; F3; EDN1; THBD
  MAPK1/MAPK3 -> JUN; NFKB1/RELA (indirect effect)
  MAPK1/MAPK3 -> SMAD2/SMAD3 (phosphorylation, indirect effect)
  MAPK8/MAPK9/MAPK10 -> JUN; NFKB1/RELA (indirect effect)
  [Protein]-N(epsilon)-(carboxymethyl)lysine/[Protein]-N(epsilon)-(carboxyethyl)lysine/[Protein]-pyrraline -> AGER
  AGER -> CYBB/NOX1/NOX4; DIAPH1
  AGER -> PLCD3 group (PLCD3, PLCB1, PLCE1, PLCB2, PLCB3, PLCB4, PLCD1, PLCG1, PLCG2, PLCD4); PIK3CA group (PIK3CA, PIK3CB, PIK3CD, PIK3R1, PIK3R2, PIK3R3) (indirect effect)
  AGER -> JAK2 (phosphorylation)
  PLCD3 group -> Diacylglycerol; D-myo-Inositol 1,4,5-trisphosphate
  Diacylglycerol -> PRKCA group
  DIAPH1 -> RAC1/CDC42 (indirect effect)
  RAC1/CDC42 -> MAPK8/MAPK9/MAPK10; MAPK14 group (indirect effect)
  PIK3CA group -> AKT3/AKT1/AKT2; CASP3 (indirect effect)
  AKT3/AKT1/AKT2 -> NFKB1/RELA (indirect effect)
  JAK2 -> STAT3; STAT1/STAT3; STAT5A/STAT5B (phosphorylation)
  STAT3 => PIM1; NFATC1
  PIM1 -> NFATC1 (indirect effect)
  STAT5A/STAT5B => CCND1
  STAT1/STAT3 => COL1A1/COL1A2
  HRAS/KRAS/NRAS -> MAPK1/MAPK3; MAPK14 group (indirect effect)
  N-Acylsphingosine -> MAPK8/MAPK9/MAPK10; MAPK14 group (indirect effect)
  MAPK14 group -> FOXO1; BAX (indirect effect)
  MAPK14 group -| BCL2 (indirect effect)
  BAX -> CASP3 (indirect effect)
  BCL2 -> CASP3 (indirect effect)
  MAPK8/MAPK9/MAPK10 -> FOXO1; BAX (indirect effect)
  MAPK8/MAPK9/MAPK10 -| BCL2 (indirect effect)
  NOS3 -> MAPK14 group; MAPK8/MAPK9/MAPK10 (indirect effect)
  AGER -> PRKCB (indirect effect)
  PRKCB -> MAPK8/MAPK9/MAPK10 (indirect effect)
  MAPK8/MAPK9/MAPK10 -> EGR1 (indirect effect)

## Genes
  AKT3 (10000): AKT serine/threonine kinase 3 [K04456; EC 2.7.11.1]
  CDK4 (1019): cyclin dependent kinase 4 [K02089; EC 2.7.11.22]
  CDKN1B (1027): cyclin dependent kinase inhibitor 1B [K06624]
  P3R3URF-PIK3R3 (110117499): P3R3URF-PIK3R3 readthrough [K02649]
  PLCD3 (113026): phospholipase C delta 3 [K05857; EC 3.1.4.11]
  COL1A1 (1277): collagen type I alpha 1 chain [K06236]
  COL1A2 (1278): collagen type I alpha 2 chain [K06236]
  COL3A1 (1281): collagen type III alpha 1 chain [K06236, K19720]
  COL4A1 (1282): collagen type IV alpha 1 chain [K06237]
  COL4A2 (1284): collagen type IV alpha 2 chain [K06237]
  COL4A3 (1285): collagen type IV alpha 3 chain [K06237]
  COL4A4 (1286): collagen type IV alpha 4 chain [K06237]
  COL4A5 (1287): collagen type IV alpha 5 chain [K06237]
  COL4A6 (1288): collagen type IV alpha 6 chain [K06237]
  MAPK14 (1432): mitogen-activated protein kinase 14 [K04441; EC 2.7.11.24]
  CYBB (1536): cytochrome b-245 beta chain [K08008, K21421; EC 1.-.-.-]
  DIAPH1 (1729): diaphanous related formin 1 [K05740]
  AGER (177): advanced glycosylation end-product specific receptor [K19722]
  AGT (183): angiotensinogen [K09821]
  AGTR1 (185): angiotensin II receptor type 1 [K04166]
  EDN1 (1906): endothelin 1 [K16366]
  EGR1 (1958): early growth response 1 [K09203]
  AKT1 (207): AKT serine/threonine kinase 1 [K04456; EC 2.7.11.1]
  AKT2 (208): AKT serine/threonine kinase 2 [K04456; EC 2.7.11.1]
  F3 (2152): coagulation factor III, tissue factor [K03901]
  VEGFD (2277): vascular endothelial growth factor D [K05449]
  FOXO1 (2308): forkhead box O1 [K07201]
  PLCB1 (23236): phospholipase C beta 1 [K05858; EC 3.1.4.11]
  FN1 (2335): fibronectin 1 [K05717]
  NOX1 (27035): NADPH oxidase 1 [K08008]
  HRAS (3265): HRas proto-oncogene, GTPase [K02833]
  ICAM1 (3383): intercellular adhesion molecule 1 [K06490]
  IL1A (3552): interleukin 1 alpha [K04383]
  IL1B (3553): interleukin 1 beta [K04519]
  IL6 (3569): interleukin 6 [K05405]
  CXCL8 (3576): C-X-C motif chemokine ligand 8 [K10030]
  JAK2 (3717): Janus kinase 2 [K04447; EC 2.7.10.2]
  JUN (3725): Jun proto-oncogene, AP-1 transcription factor subunit [K04448]
  KRAS (3845): KRAS proto-oncogene, GTPase [K07827]
  SMAD2 (4087): SMAD family member 2 [K04500]
  SMAD3 (4088): SMAD family member 3 [K04500, K23605]
  SMAD4 (4089): SMAD family member 4 [K04501]
  MMP2 (4313): matrix metallopeptidase 2 [K01398; EC 3.4.24.24]
  NFATC1 (4772): nuclear factor of activated T cells 1 [K04446]
  NFKB1 (4790): nuclear factor kappa B subunit 1 [K02580]
  NOS3 (4846): nitric oxide synthase 3 [K13242; EC 1.14.13.39]
  NRAS (4893): NRAS proto-oncogene, GTPase [K07828]
  NOX4 (50507): NADPH oxidase 4 [K21423; EC 1.6.3.-]
  SERPINE1 (5054): serpin family E member 1 [K03982]
  PLCE1 (51196): phospholipase C epsilon 1 [K05860; EC 3.1.4.11]
  PIK3CA (5290): phosphatidylinositol-4,5-bisphosphate 3-kinase catalytic subunit alpha [K00922; EC 2.7.1.153]
  PIK3CB (5291): phosphatidylinositol-4,5-bisphosphate 3-kinase catalytic subunit beta [K00922; EC 2.7.1.153]
  PIM1 (5292): Pim-1 proto-oncogene, serine/threonine kinase [K04702; EC 2.7.11.1]
  PIK3CD (5293): phosphatidylinositol-4,5-bisphosphate 3-kinase catalytic subunit delta [K00922; EC 2.7.1.153]
  PIK3R1 (5295): phosphoinositide-3-kinase regulatory subunit 1 [K02649]
  PIK3R2 (5296): phosphoinositide-3-kinase regulatory subunit 2 [K02649]
  PLCB2 (5330): phospholipase C beta 2 [K05858; EC 3.1.4.11]
  PLCB3 (5331): phospholipase C beta 3 [K05858; EC 3.1.4.11]
  PLCB4 (5332): phospholipase C beta 4 [K05858; EC 3.1.4.11]
  PLCD1 (5333): phospholipase C delta 1 [K05857; EC 3.1.4.11]
  PLCG1 (5335): phospholipase C gamma 1 [K01116; EC 3.1.4.11]
  PLCG2 (5336): phospholipase C gamma 2 [K05859; EC 3.1.4.11]
  PRKCA (5578): protein kinase C alpha [K02677; EC 2.7.11.13]
  PRKCB (5579): protein kinase C beta [K02677, K19662; EC 2.7.11.13, 2.7.11.13]
  PRKCD (5580): protein kinase C delta [K06068; EC 2.7.11.13]
  PRKCE (5581): protein kinase C epsilon [K06068, K18050; EC 2.7.11.13, 2.7.11.13]
  PRKCZ (5590): protein kinase C zeta [K18952; EC 2.7.11.13]
  MAPK1 (5594): mitogen-activated protein kinase 1 [K04371; EC 2.7.11.24]
  MAPK3 (5595): mitogen-activated protein kinase 3 [K04371; EC 2.7.11.24]
  MAPK8 (5599): mitogen-activated protein kinase 8 [K04440; EC 2.7.11.24]
  MAPK11 (5600): mitogen-activated protein kinase 11 [K04441; EC 2.7.11.24]
  MAPK9 (5601): mitogen-activated protein kinase 9 [K04440; EC 2.7.11.24]
  MAPK10 (5602): mitogen-activated protein kinase 10 [K04440; EC 2.7.11.24]
  MAPK13 (5603): mitogen-activated protein kinase 13 [K04441; EC 2.7.11.24]
  BAX (581): BCL2 associated X, apoptosis regulator [K02159]
  RAC1 (5879): Rac family small GTPase 1 [K04392]
  CCND1 (595): cyclin D1 [K04503]
  BCL2 (596): BCL2 apoptosis regulator [K02161]
  RELA (5970): RELA proto-oncogene, NF-kB subunit [K04735]
  MAPK12 (6300): mitogen-activated protein kinase 12 [K04441; EC 2.7.11.24]
  CCL2 (6347): C-C motif chemokine ligand 2 [K14624]
  SELE (6401): selectin E [K06494]
  STAT1 (6772): signal transducer and activator of transcription 1 [K11220]
  STAT3 (6774): signal transducer and activator of transcription 3 [K04692]
  STAT5A (6776): signal transducer and activator of transcription 5A [K11223]
  STAT5B (6777): signal transducer and activator of transcription 5B [K11224]
  TGFB1 (7040): transforming growth factor beta 1 [K13375]
  TGFB2 (7042): transforming growth factor beta 2 [K13376]
  TGFB3 (7043): transforming growth factor beta 3 [K13377]
  TGFBR1 (7046): transforming growth factor beta receptor 1 [K04674; EC 2.7.11.30]
  TGFBR2 (7048): transforming growth factor beta receptor 2 [K04388; EC 2.7.11.30]
  THBD (7056): thrombomodulin [K03907]
  TNF (7124): tumor necrosis factor [K03156]
  VCAM1 (7412): vascular cell adhesion molecule 1 [K06527]
  VEGFA (7422): vascular endothelial growth factor A [K05448]
  VEGFB (7423): vascular endothelial growth factor B [K16858]
  VEGFC (7424): vascular endothelial growth factor C [K05449]
  CASP3 (836): caspase 3 [K02187; EC 3.4.22.56]
  PLCD4 (84812): phospholipase C delta 4 [K05857; EC 3.1.4.11]
  PIK3R3 (8503): phosphoinositide-3-kinase regulatory subunit 3 [K02649]
  CDC42 (998): cell division cycle 42 [K04393]

## Compounds on the reference map, across all species
D-Glucose; Calcium cation; Diacylglycerol; N-Acylsphingosine; D-myo-Inositol 1,4,5-trisphosphate; [Protein]-N(epsilon)-(carboxymethyl)lysine; [Protein]-N(epsilon)-(carboxyethyl)lysine; [Protein]-pyrraline; [Protein]-pentosidine

## Drugs
  Emapticap pegol (INN)

## Related pathways
  MAPK signaling pathway; Calcium signaling pathway; Cell cycle; PI3K-Akt signaling pathway; TGF-beta signaling pathway; Renin-angiotensin system; JAK-STAT signaling pathway

## References
  Kanwar YS et al. A glimpse of various pathogenetic mechanisms of diabetic nephropathy. Annu Rev Pathol 6:395-423 (2011) doi:10.1146/annurev.pathol.4.110807.092150
  Yamagishi S. Role of advanced glycation end products (AGEs) and receptor for AGEs (RAGE) in vascular damage in diabetes. Exp Gerontol 46:217-24 (2011) doi:10.1016/j.exger.2010.11.007
  Roy B. Biomolecular basis of the role of diabetes mellitus in osteoporosis and bone fractures. World J Diabetes 4:101-13 (2013) doi:10.4239/wjd.v4.i4.101
  Hegab Z et al. Role of advanced glycation end products in cardiovascular disease. World J Cardiol 4:90-102 (2012) doi:10.4330/wjc.v4.i4.90
  Calcutt NA et al. Therapies for hyperglycaemia-induced diabetic complications: from animal models to clinical trials. Nat Rev Drug Discov 8:417-29 (2009) doi:10.1038/nrd2476
  Huang JS et al. Role of receptor for advanced glycation end-product (RAGE) and the JAK/STAT-signaling pathway in AGE-induced collagen production in NRK-49F cells.
  Meloche J et al. RAGE-dependent activation of the oncoprotein Pim1 plays a critical role in systemic vascular remodeling processes. Arterioscler Thromb Vasc Biol 31:2114-24 (2011) doi:10.1161/ATVBAHA.111.230573
  Guh JY et al. Advanced glycation end product-induced proliferation in NRK-49F cells is dependent on the JAK2/STAT5 pathway and cyclin D1. Am J Kidney Dis 38:1096-104 (2001) doi:10.1053/ajkd.2001.28616
  Goldin A et al. Advanced glycation end products: sparking the development of diabetic vascular injury. Circulation 114:597-605 (2006) doi:10.1161/CIRCULATIONAHA.106.621854
  Zong H et al. AGEs, RAGE, and diabetic retinopathy. Curr Diab Rep 11:244-52 (2011) doi:10.1007/s11892-011-0198-7
  Yamagishi S et al. Role of advanced glycation end products (AGEs) and oxidative stress in vascular complications in diabetes. Biochim Biophys Acta 1820:663-71 (2012) doi:10.1016/j.bbagen.2011.03.014
  Shi L et al. Advanced glycation end products induce human corneal epithelial cells apoptosis through generation of reactive oxygen species and activation of JNK and p38 MAPK pathways. PLoS One 8:e66781 (2013) doi:10.1371/journal.pone.0066781
  Alikhani M et al. Advanced glycation end products induce apoptosis in fibroblasts through activation of ROS, MAP kinases, and the FOXO1 transcription factor. Am J Physiol Cell Physiol 292:C850-6 (2007) doi:10.1152/ajpcell.00356.2006
  Alikhani M et al. FOXO1 plays an essential role in apoptosis of retinal pericytes. Mol Vis 16:408-15 (2010)
  Sheikpranbabu S et al. Pigment epithelium-derived factor inhibits advanced glycation end products-induced retinal vascular permeability. Biochimie 92:1040-51 (2010) doi:10.1016/j.biochi.2010.05.004
  Hudson BI et al. Interaction of the RAGE cytoplasmic domain with diaphanous-1 is required for ligand-stimulated cellular migration through activation of Rac1 and Cdc42. J Biol Chem 283:34457-68 (2008) doi:10.1074/jbc.M801465200
  Yeh CH et al. Requirement for p38 and p44/p42 mitogen-activated protein kinases in RAGE-mediated nuclear factor-kappaB transcriptional activation and cytokine secretion. Diabetes 50:1495-504 (2001) doi:10.2337/diabetes.50.6.1495
  Li JH et al. Advanced glycation end products activate Smad signaling via TGF-beta-dependent and independent mechanisms: implications for diabetic renal and vascular disease. FASEB J 18:176-8 (2004) doi:10.1096/fj.02-1117fje
  Chang JS et al. Oxygen deprivation triggers upregulation of early growth response-1 by the receptor for advanced glycation end products. Circ Res 102:905-13 (2008) doi:10.1161/CIRCRESAHA.107.165308
  Fukami K et al. AGEs activate mesangial TGF-beta-Smad signaling via an angiotensin II type I receptor interaction. Kidney Int 66:2137-47 (2004) doi:10.1111/j.1523-1755.2004.66004.x
